Curated chemical-gene interactions, Comparative Toxicogenomics Database
Organism: Homo sapiens

The compound results in increased expression of mRNA:
- CYP17A1 (PMID 15666826)

The compound affects the activity of protein:
- TERT (PMID 9434777)

Effects on cell and tissue processes:
- [shuanghuang shengbai affects alcohol metabolic process] which affects the abundance of the compound, in Lung, Cell Line, Tumor, Serum (PMID 36933457)
- the compound results in increased apoptotic DNA fragmentation, in Lung, Tumor Cells, Cultured (PMID 7848904)
- [[Polystyrenes results in increased abundance of Microplastics] which affects metabolic process] which results in decreased abundance of the compound, in Liver, Epithelial Cells, Cell Line, Transformed (PMID 38065500)
- [epigallocatechin gallate affects regulation of cellular metabolic process] which affects the abundance of the compound, in HT29 Cells (PMID 32512070)
- [Zoledronic Acid affects regulation of cellular metabolic process] which results in decreased abundance of the compound, in Kidney Tubules, Proximal, Epithelial Cells, Cell Line (PMID 28871336)
- [3,3'-dichlorobiphenyl affects sphingosine biosynthetic process] which results in decreased abundance of the compound, in Neurons, Cell Line, Tumor (PMID 34627992)

Compound: Sphingosine (MeSH D013110)
